Mobocertinib, a new irreversible tyrosine kinase inhibitor indicated for the treatment of non-small-cell lung cancer harboring EGFR exon 20 insertion mutations
Discovery of mobocertinib, a new irreversible tyrosine kinase inhibitor indicated for the treatment of non-small-cell lung cancer harboring EGFR exon 20 insertion mutations. Jun Wang, et al. Med Chem Res. 2022 Sep 1 ;31(10):1647-1662. PMC9433531, F4

Simplified schematic diagram of the EGFR signaling pathway depicting the normal physiological (left) and oncogenic (right) events transduced by wild-type EGFR and EGFR ex20ins mutation, respectively. This figure was produced using BioRender

Possible Homo sapiens genes, matched automatically to the figure's text: EGFR, EGF, MTOR
Possible Mus musculus genes, matched automatically to the figure's text: Egfr, Egf, Mtor, ras
